# colorectal cancer

Organism: Homo sapiens
Source: PhosphoSitePlus disease-associated sites

Proteins with increased modification (14):
- HNRNPA1 (heterogeneous nuclear ribonucleoprotein A1): S6-p increased (poor prognosis); PMID 29344170
- PHF20 (PHD finger protein 20): S291-p increased; PMID 22975685
- FOSL1 (FOS like 1, AP-1 transcription factor subunit): S252-p increased (In cancers where Erk1/2 is upregulated); S265-p increased (In cancers where Erk1/2 is upregulated); PMID 17371847
- TP53RK (TP53 regulating kinase): S250-p increased; PMID 28412249
- TP53 (tumor protein p53): S15-p increased (FBXW7-mutations); PMID 25860929
- AKT1 (AKT serine/threonine kinase 1): S473-p increased; PMID 22975685
- TNIK (TRAF2 and NCK interacting kinase): S764-p increased; PMID 20530691
- PXN (paxillin): Y88-p increased (dephosphorylation of PXN Y88 is tumor suppressive); PMID 20133777
- CAV1 (caveolin 1): Y14-p increased (involved in metastasis); PMID 18922892
- BCL2 (BCL2 apoptosis regulator): S87-p increased (high pBcl-2-S87 had poor outcomes); PMID 25826088
- : Y74-p increased; PMID 26718225
- TCF3 (transcription factor 3): S39-p increased; PMID 26212009
- FER (FER tyrosine kinase): Y714-p increased; PMID 25867068
- PPP2CA (protein phosphatase 2 catalytic subunit alpha): Y307-p increased (From 250 patient samples with metastatic CRC, 17.2% had high Y307-p levels and showed worse overall and progression-free survival.); PMID 25003662

Proteins with decreased modification (2):
- PTK2 (protein tyrosine kinase 2): Y925-p ; Y861-p ; Y407-p decreased (pY407 and pY397 of FAK decrease as tumors go from well differentiated to poorly (correlation r=0.9).  No correlation with pY576, pY577, pY861, and pY925 and tumor differentiation.); Y397-p decreased (pY407 and pY397 of FAK decrease as tumors go from well differentiated to poorly (correlation r=0.9).  No correlation with pY576, pY577, pY861, and pY925 and tumor differentiation.); PMID 15958584, 12871985
- RORA (RAR related orphan receptor A): S35-p decreased; PMID 20122401

Proteins with other changes (4):
- COPS6 (COP9 signalosome subunit 6): S148-p ; PMID 26267535
- CTNNB1 (catenin beta 1): T41-p mutation of site; S37-p mutation of site; S45-p mutation of site; S33-p mutation of site; PMID 11955436
- KRT8 (keratin 8): S74-p ; S432-p ; PMID 19115206
- SRC (SRC proto-oncogene, non-receptor tyrosine kinase): Y419-p ; PMID 15958584
